Left side:
- (-)-ibogamine [ibogamine(1+)]: CHEBI:146257; formula C19H25N2, charge 1; SMILES CC[C@H]1C[C@@H]2C[C@H]3c4[nH]c5ccccc5c4CC[N@@H+](C2)[C@@H]13
- reduced [NADPH--hemoprotein reductase]: GENERIC:11964; reactive part FMNH2 (CHEBI:57618)
- O2 [dioxygen]: CHEBI:15379; formula O2, charge 0; SMILES O=O
Right side:
- noribogaine [noribogaine(1+)]: CHEBI:146258; formula C19H25N2O, charge 1; SMILES CC[C@H]1C[C@@H]2C[C@H]3c4[nH]c5ccc(O)cc5c4CC[N@@H+](C2)[C@@H]13
- oxidized [NADPH--hemoprotein reductase]: GENERIC:11965; reactive part FMN (CHEBI:58210)
- H2O [water]: CHEBI:15377; formula H2O, charge 0; SMILES O
- H(+) [hydron]: CHEBI:15378; formula H, charge 1; SMILES [H+]
Reaction SMILES (left to right): [H][C@@]12C[C@H](CC)[C@@]3([H])[C@@H](C1)C1=C(CC[N@H+]3C2)C2=C(C=CC=C2)N1.CC1=C(C)C=C2C(=C1)NC1=C(NC(=O)NC1=O)N2C[C@H](O)[C@H](O)[C@H](O)COP(=O)([O-])[O-].O=O>>[H][C@@]12C[C@H](CC)[C@@]3([H])[C@@]([H])(C1)C1=C(CC[N@@+]3([H])C2)C2=C(C=CC(O)=C2)N1.CC1=C(C)C=C2C(=C1)/N=C1/C(=O)[N-]C(=O)N=C1N2C[C@H](O)[C@H](O)[C@H](O)COP(=O)([O-])[O-].[H]O[H].[H+]
Status: approved, chemically balanced.

Enzymes curated in Swiss-Prot (1 proteins, 1 organisms):
- Tabernanthe iboga (Iboga): I10H, Ibogamine 10-hydroxylase (A0A2Z5P2H9; physiological direction left-to-right; experimental; PMID:30030374, PMID:31364847)

Literature: PMID:30030374

These participants make up RHEA:63244: (-)-ibogamine + reduced [NADPH--hemoprotein reductase] + O2 = noribogaine + oxidized [NADPH--hemoprotein reductase] + H2O + H(+)
